Caption: Metabolic pathways used in C. necator to synthesize PHBV from natively produced propionyl-CoA. Black arrows indicate native enzymatic reactions, heterologously expressed enzymes are indicated with green arrows, deletions are indicated in red and marked with ‘X’. Abbreviations: TCA cycle, tricarboxylic acid cycle; PHBV, poly(3-hydroxybutyrate-co-3-hydroxyvalerate); MCC cycle, methylcitric acid cycle; (R)-3HB-CoA, (R)-3-hydroxybutyryl-CoA; (R)-3HV-CoA, (R)-3-hydroxyvaleryl-CoA
Paper: Metabolic Engineering Strategies for Enhanced Polyhydroxyalkanoate (PHA) Production in Cupriavidus necator. Wim Hectors, et al. Polymers (Basel). 2025 Aug;17(15). PMC12349661, F3
Pathway figure: Metabolic pathways used in C
